SHP099
Homo sapiens, Comparative Toxicogenomics Database, MeSH C000609471

SHP099 results in decreased expression of protein:
- CCNA2, CCND3, MKI67, PCNA, ROCK1 (PMID 32417439)

SHP099 results in increased expression of protein:
- CD14, ITGAM (PMID 32417439)

SHP099 results in decreased activity of protein:
- PTPN11 (PMID 32417439)

SHP099 results in decreased expression of protein modified form:
- RB1 (PMID 32417439)

Interactions in context:
- SHP099 promotes the reaction [4-amino-2-trifluoromethyl-phenyl retinate results in decreased expression of CCNA2 protein] (PMID 32417439)
- SHP099 promotes the reaction [4-amino-2-trifluoromethyl-phenyl retinate results in decreased expression of CCND3 protein] (PMID 32417439)
- SHP099 promotes the reaction [4-amino-2-trifluoromethyl-phenyl retinate results in increased expression of CD14 protein] (PMID 32417439)
- SHP099 promotes the reaction [4-amino-2-trifluoromethyl-phenyl retinate results in increased expression of ITGAM protein] (PMID 32417439)
- SHP099 promotes the reaction [4-amino-2-trifluoromethyl-phenyl retinate results in decreased expression of MKI67 protein] (PMID 32417439)
- SHP099 promotes the reaction [4-amino-2-trifluoromethyl-phenyl retinate results in decreased expression of PCNA protein] (PMID 32417439)
- SHP099 promotes the reaction [4-amino-2-trifluoromethyl-phenyl retinate results in decreased expression of RB1 protein modified form] (PMID 32417439)
- SHP099 promotes the reaction [4-amino-2-trifluoromethyl-phenyl retinate results in decreased expression of ROCK1 protein] (PMID 32417439)

Effects on cell and tissue processes:
- SHP099 promotes the reaction [4-amino-2-trifluoromethyl-phenyl retinate results in increased negative regulation of cell population proliferation], in Myeloid Progenitor Cells, Cell Line, Tumor (PMID 32417439)
- SHP099 promotes the reaction [4-amino-2-trifluoromethyl-phenyl retinate results in increased negative regulation of mitotic cell cycle], in Myeloid Progenitor Cells, Cell Line, Tumor (PMID 32417439)
- SHP099 promotes the reaction [4-amino-2-trifluoromethyl-phenyl retinate results in increased positive regulation of monocyte differentiation], in Myeloid Progenitor Cells, Cell Line, Tumor (PMID 32417439)
- SHP099 results in increased positive regulation of monocyte differentiation, in Myeloid Progenitor Cells, Cell Line, Tumor (PMID 32417439)
